MNXR173941: Latia-luciferin,hydrogen-donor:oxygen oxidoreductase (demethylating)

Reaction: CO2 (MNXM13) + hn (MNXM162292) + formate (MNXM39) + oxidized Latia luciferin (MNXM4763) + Acceptor (MNXM8975) + H2O (WATER) = a reduced two electron carrier (MNXM36) + Latia luciferin (MNXM4650) + 2 O2 (MNXM735438)
Not balanced or not checked.
EC numbers: 1.14.99.21 (Latia-luciferin monooxygenase (demethylating))

The same reaction in each source database:
- ModelSEED rxn17132 (Latia-luciferin,hydrogen-donor:oxygen oxidoreductase (demethylating); 1.14.99.21-RXN.c; Latia luciferin monooxygenase (demethylating); Latia-luciferin monooxygenase (demethylating); luciferase (Latia luciferin)): 2 O2 + Latia luciferin + Donor-H2 = H2O + CO2 + Formate + H+ + Oxidized Latia luciferin + hn + Acceptor
